cyanidin-3-O-beta-glucopyranoside
organism not stated, Comparative Toxicogenomics Database, MeSH C462279

Interactions in context:
- cyanidin-3-O-beta-glucopyranoside inhibits the reaction [Peroxynitrous Acid results in decreased phosphorylation of AKT1 protein] (PMID 22959858)
